Sf3b3: innate immunity interactions
Curated in InnateDB. Organism: Mus musculus.

Eed interacts with Sf3b3 (physical association). coimmunoprecipitation, stem cell, embryo, PMID 24457600; affinity chromatography technology, PMID 24457600